# Hdac1
Organism: Mus musculus
Protein name: Histone deacetylase 1

Ligands in cell-cell communication lists:
Rb1 (Retinoblastoma-associated protein): listed by Ding 2016